farnesyl-5,7-dihydroxy-4,6-dimethylphthalide (cpd32100) in ModelSEED biochemistry

formula C25H33O4, charge -1, mass 398.541; SMILES CC(C)=CCC/C(C)=C/CC/C(C)=C/C[C@@]1(C)C(=O)C(C)=C([O-])C2=C1COC2=O; InChIKey YRKOMSPAXUNNRG-CYIFYSEMSA-M

MetaCyc CPD-17321

Formed in:
- Farnesyldiphosphate + 5,7-dihydroxy-4,6-dimethylphthalide <=> PPi + H+ + farnesyl-5,7-dihydroxy-4,6-dimethylphthalide (rxn43217)
Consumed in:
- O2 + Donor-H2 + farnesyl-5,7-dihydroxy-4,6-dimethylphthalide <=> H2O + Acceptor + epoxyfarnesyl-5,7-dihydroxy-4,6-dimethylphthalide (rxn46494)